Possible Homo sapiens genes, matched automatically to the figure's text: IFNG, IL33, TSLP, CD1A, TGFB1, HGF
Possible Mus musculus genes, matched automatically to the figure's text: Ifng, Il34, Tslp, Tgfb1, Hgf

Caption: Design of disease network based on mRNA expression analysis and effects of cytokines, chemokines and growth factors described in the literature. Potential pathway induction by lipids
Paper: Design and validation of a disease network of inflammatory processes in the NSG-UC mouse model. Henrika Jodeleit, et al. J Transl Med. 2017;15:265. PMC5745765, F6
Pathway figure: Design of disease network based on mRNA expression analysis and effects of cytokines, chemokines and growth factors described in the literature
